L-isoleucine biosynthesis in Nostoc sp. (strain PCC 7120 / SAG 25.82 / UTEX 2576)

Class: Amino-acid biosynthesis

Sub-pathway: L-isoleucine from 2-oxobutanoate
Step 2 of 4: Ketol-acid reductoisomerase (NADP(+)), gene ilvC (all2315), UniProt Q8YUM5, EC 1.1.1.86
  (2R)-2,3-dihydroxy-3-methylbutanoate + NADP(+) = (2S)-2-acetolactate + NADPH + H(+) [RHEA:22068]
  (2R,3R)-2,3-dihydroxy-3-methylpentanoate + NADP(+) = (S)-2-ethyl-2-hydroxy-3-oxobutanoate + NADPH + H(+) [RHEA:13493]
  Cofactors: Mg(2+)
  Evidence for the pathway: by sequence model
Step 3 of 4: Dihydroxy-acid dehydratase, gene ilvD (alr2771), UniProt Q8YTE6, EC 4.2.1.9
  (2R)-2,3-dihydroxy-3-methylbutanoate => 3-methyl-2-oxobutanoate + H2O [RHEA:24809]
  (2R,3R)-2,3-dihydroxy-3-methylpentanoate => (S)-3-methyl-2-oxopentanoate + H2O [RHEA:27694]
  Cofactors: [2Fe-2S] cluster, Mg(2+)
  Function: Functions in the biosynthesis of branched-chain amino acids. Catalyzes the dehydration of (2R,3R)-2,3-dihydroxy-3-methylpentanoate (2,3-dihydroxy-3-methylvalerate) into 2-oxo-3-methylpentanoate (2-oxo-3-methylvalerate) and of (2R)-2,3-dihydroxy-3-methylbutanoate (2,3-dihydroxyisovalerate) into 2-oxo-3-methylbutanoate (2-oxoisovalerate), the penultimate precursor to L-isoleucine and L-valine, respectively.
  Evidence for the pathway: by sequence model
